Category: Cycling monocytes
Organism: Homo sapiens
Source: CellTypist, cell subtype

Members (9):
CMAHP, CTAG2, MKI67, S100A9, SOX17, SYN3, TOP2A, TRBV10-1, TRBV10-2